Schematic overview of Annexins at the crossroad of late endocytic pathways
Annexins—Coordinators of Cholesterol Homeostasis in Endocytic Pathways. Carles Rentero, et al. Int J Mol Sci. 2018 May;19(5):1444. PMC5983649, F1

Schematic overview of Annexins at the crossroad of late endocytic pathways. Late endocytic structures (LE), MVBs containing ILV and Lys with associated Annexins are depicted in the centre of the diagram. The LE compartment dynamically and functionally interacts with several inbound and outbound routes; (1) maturation of early endosomes (EE); (2) the recycling pathway to the plasma membrane; (3) the transport route for the biogenesis of lysosomes from Golgi or (4) the retrograde trafficking to the Golgi membranes. Rab proteins (i.e., Rab5, 7) are critical for these pathways are also shown. In addition, a subset of cytosolic proteins, such as Ca2+ binding proteins (i.e., calmodulin, CaM; S100 family; apoptosis-linked gene 2, Alg-2) and signalling proteins (i.e., mammalian target of rapamycin complex 1, mTORC1), interact with proteins (lipids) at the membrane of LE/Lys, contributing to the regulation of ion channels, pumps, enzymes or signalling complexes. The close connection with ER membranes enables membrane contact sites (MCS) to establish metabolic functional platforms for the exchange of lipids (cholesterol) and ions (Ca2+). Specific proteins, “tethers”, such as AnxA1 and possibly AnxA6, or “exchangers”, like StARD3, ORP1L, or ORP5 at the LE/Lys membrane, are attached via two phenylalanines acid track (FFAT) motifs with vesicle-associated membrane protein-associated proteins A/B (VAP-A/B) or protrudin at endoplasmic reticulum (ER) membranes. Hence, complex interplay of vesicular transport with non-vesicular transport through MCS guarantee Ca2+ and cholesterol homeostasis and the positioning of LE/Lys constituents. Although Annexins are commonly considered cytosolic proteins, they have been identified inside as well as outside LE structures. Ca2+, acidic phospholipids and cholesterol regulate the recruitment and binding of a subset of Annexins to the LE surface; Finally, (5) the secretory pathway for constitutive exocytosis and (6) a regulated transport for the secretion of exosomes, involving ESCRT and Alix from MVBs, are shown. Orange arrows indicated those pathways modulated by cholesterol. Green arrows indicated recycling pathways and cytoplasmic proteins interacting with late endocytic compartment. Grey arrows indicate maturation of the late endocytic structures. Caveolin-1, Cav1; Syntaxin 6, Stx6; StARD3, StAR-related lipid transfer domain protein 3; ORP1L, oxysterol-binding protein-related protein 1, ESCRT, endosomal-sorting complexes required for transport, Alix, Alg-2 interacting protein X. See text for further details.

Automatic matches of the figure's words to Homo sapiens gene names (unchecked): RHEB, SLC38A9, STX6, STARD3, NPC1, CAV1
